Data on one enzyme class from the literature (BRENDA) (part 5 of 6)
Reaction: alpha-D-glucose 6-phosphate = beta-D-fructofuranose 6-phosphate
Substrates and products in Pisum sativum: Glucose 6-phosphate -> Fructose 6-phosphate [Noltmann 1972, Hizukuri 1975]
Inhibitors (-) in Pisum sativum: 6-phosphogluconate [Noltmann 1972, Hizukuri 1975]
KM in Pisum sativum: 0.27 mM for glucose 6-phosphate [Noltmann 1972, Hizukuri 1975]
Specific activity in Pisum sativum: 1470 µmol/min/mg (fructose 6-phosphate formation) [Hizukuri 1975]
Subunits in Pisum sativum: dimer [Noltmann 1972]; dimer (2 * 61000, SDS-PAGE) [Hizukuri 1975]
Molecular weight in Pisum sativum: 110000-120000 Da [Noltmann 1972]; 61000 Da (2 * 61000, SDS-PAGE) [Hizukuri 1975]; 110000 Da (sedimentation equilibrium analysis) [Hizukuri 1975]
pH optimum in Pisum sativum: 8.5 (in Tris-HCl buffer) [Hizukuri 1975]; 9.5 (in glycine-NaCl-NaOH buffer) [Hizukuri 1975]
pH stability in Pisum sativum: 6 (unstable) [Hizukuri 1975]; 7 (stable) [Hizukuri 1975]
Storage in Pisum sativum: 4°C, crystalline enzyme, 50% loss of activity after 5 months [Hizukuri 1975]
Natural substrates and products in Rattus norvegicus: D-glucose 6-phosphate <=> D-fructose 6-phosphate [Arsenieva 2009]
Substrates and products in Rattus norvegicus: D-glucose 6-phosphate <=> D-fructose 6-phosphate [Agadjanyan 2005]; malonic dialdehyde <=> methylglyoxal [Agadjanyan 2005]
Inhibitors (-) in Rattus norvegicus: 5-phosphoarabinonhydroxamic acid [Arsenieva 2009]; no inhibition by suramin, an anti-trypanosomal drug, and agaricic acid [Arsenieva 2009]
IC50 in Rattus norvegicus: 0.0002 mM for 5-phosphoarabinonhydroxamic acid [Arsenieva 2009]
Function in Rattus norvegicus: metabolism (PGI is the second enzyme of glycolysis) [Arsenieva 2009]
Localisation in Rattus norvegicus: soluble [Agadjanyan 2005]; cytoplasm [Agadjanyan 2006]
Source tissue in Rattus norvegicus: kidney [Noltmann 1972]; liver [Agadjanyan 2005]
Crystal structure in Rattus norvegicus: enzyme complexed with glucose 6-phosphate, X-ray diffraction structure determination and analysis at 1.6 A resolution [Arsenieva 2009]
Reaction and mechanism in Mus musculus: alpha-D-glucose 6-phosphate = beta-D-fructofuranose 6-phosphate (push-pull mechanism of ring opening in which H388 breaks the O5-C1 bond by donating a proton, and simultaneously, K518 abstracts a proton from the C1 hydroxyl group) [Solomons 2004]
Substrates and products in Mus musculus: Fructose 6-phosphate -> Glucose 6-phosphate (r) [Röhm 1973]; Glucose 6-phosphate -> Fructose 6-phosphate (r) [Röhm 1973]
KM in Mus musculus: 0.116 mM for fructose 6-phosphate [Röhm 1973]; 0.25 mM for glucose 6-phosphate [Röhm 1973]
Specific activity in Mus musculus: 520 µmol/min/mg [Röhm 1973]
Source tissue in Mus musculus: Ehrlich ascites carcinoma cell [Röhm 1973]
Subunits in Mus musculus: x * 55000 [Lee 1982]
Molecular weight in Mus musculus: 110000 Da (gel filtration) [Röhm 1973]; 55000 Da (x * 55000) [Lee 1982]; 120000 Da [Lee 1982]
Crystal structure in Mus musculus: native enzyme and in complex with glucose 6-phosphate or erythrose 4-phosphate [Solomons 2004]
Purification in Mus musculus: affinity chromatography [Lee 1982]
Substrates and products in Dictyostelium discoideum: Fructose 6-phosphate -> Glucose 6-phosphate (r) [Thomas 1981]; Glucose 6-phosphate -> Fructose 6-phosphate (r) [Thomas 1981]
Inhibitors (-) in Dictyostelium discoideum: 6-phosphogluconate (0.2 mM, 52% inhibition) [Thomas 1981]; erythrose 4-phosphate (0.02 mM, 58% inhibition) [Thomas 1981]; fructose 1,6-diphosphate (1 mM, 4% inhibition) [Thomas 1981]; fructose 1-phosphate (1 mM, 10% inhibition) [Thomas 1981]; no inhibition by PCMB and iodoacetate [Thomas 1981]; ribose 5-phosphate (1 mM, 12% inhibition) [Thomas 1981]; ribulose 5-phosphate (0.5 mM, 48% inhibition) [Thomas 1981]; sedoheptulose 7-phosphate (1 mM, 10% inhibition) [Thomas 1981]
KM in Dictyostelium discoideum: 0.1 mM for fructose 6-phosphate [Thomas 1981]; 2 mM for glucose 6-phosphate [Thomas 1981]
pH optimum in Dictyostelium discoideum: 8.5 (in Tris-HCl buffer) [Thomas 1981]
Purification in Dictyostelium discoideum: partial [Thomas 1981]
Natural substrates and products in Dunaliella salina: D-glucose 6-phosphate <=> D-fructose 6-phosphate [Cui 2010a, Cui 2010c]
Substrates and products in Dunaliella salina: D-glucose 6-phosphate <=> D-fructose 6-phosphate [Cui 2010a]
Function in Dunaliella salina: metabolism (GPI plays an important role in glycolysis) [Cui 2010b]
Expression in Dunaliella salina: GPI is induced up to eightfold by 2.5 M and 14fold higher by 3.5 M NaCl compared to activity at 1.5 M NaCl, respectively (up-regulated) [Cui 2010a]; up-regulated (GPI is induced up to eightfold by 2.5 M and 14fold higher by 3.5 M NaCl compared to activity at 1.5 M NaCl, respectively) [Cui 2010c]
Subunits in Dunaliella salina: x * 75000, recombinant His-tagged enzyme, SDS-PAGE, x * 73300, about, sequence calculation [Cui 2010b]; predicted 2D and 3D structures of GPI proteins possess potential active motifs including GEPGTNGQHSFYQLIHQG and VQGFIWGINSFDQWGVELGK, and critical active site residues, such as Ser241, Ser296, Thr298, Thr301, Arg358, Glu444, His475 and Lys600 [Cui 2010b]
Molecular weight in Dunaliella salina: 73300 Da (x * 75000, recombinant His-tagged enzyme, SDS-PAGE, x * 73300, about, sequence calculation) [Cui 2010b]; 75000 Da (x * 75000, recombinant His-tagged enzyme, SDS-PAGE, x * 73300, about, sequence calculation) [Cui 2010b]
pI in Dunaliella salina: 6.22 (sequence calculation) [Cui 2010b]
Cloning in Dunaliella salina: DNA and amino acid sequence determination and analysis, GPI expression analysis, recombinant expression of the enzyme in Escherichia coli strain BL21 [Cui 2010a, Cui 2010c]; GPI gene, DNA and amino acid sequence determination and analysis, phylogenetic tree and expression analysis by real time quantitative RT-PCR, recombinant expression of His-tagged enzyme in Escherichia coli [Cui 2010b]
Purification in Dunaliella salina: recombinant His-tagged enzyme from Escherichia coli by nickel affinity chromatography [Cui 2010b]
Function in Arabidopsis thaliana: physiological function (starch content in leaves completely lacking PGI1 activity is about 10-15% of that of wild type leaves and can be be reverted by the introduction of a sex1 null mutation impeding beta-amylolytic starch breakdown. In mutant strains, starch granules are present in the chloroplasts of mesophyll cells and plastidic and extra-plastidic beta-amylase encoding genes are higly expressed in leaves. Mutant strains display slow growth and reduced photosynthetic capacity phenotypes even under continuous light conditions) [Bahaji 2015]
Localisation in Arabidopsis thaliana: cytosol [Siddique 2009]; plastid [Bahaji 2015]
Source tissue in Arabidopsis thaliana: root [Siddique 2009]; seedling [Siddique 2009]; leaf [Bahaji 2015]
Cloning in Arabidopsis thaliana: expression in Agrobacterium tumefaciens [Siddique 2009]
Natural substrates and products in Cricetulus griseus: D-glucose 6-phosphate <=> D-fructose 6-phosphate [Haller 2010]
KM in Cricetulus griseus: Michaelis-Menten kinetics [Haller 2010]; 0.11 mM for D-glucose 6-phosphate (ZR-82 cells, 22°C) [Haller 2010]; 2.58 mM for D-glucose 6-phosphate (mutant GroD1 cells, 22°C) [Haller 2010]
Function in Cricetulus griseus: malfunction (neuromuscular symptoms are associated with inherited GPI deficiency) [Haller 2010]
Source tissue in Cricetulus griseus: CHO-K1 cell [Haller 2010]; ovary [Haller 2010]; ZR-82 cell (peroxisome/plasmalogen-deficient variant of the CHO-K1 cell line) [Haller 2010]
Variants in Cricetulus griseus: G189E (GroD1 enzyme mutant cells show 87% reduced enzyme activity and defects in glycerolipid biosynthesis, overview. The phenotype comprises profound reduction in the synthesis of phosphatidylcholine, phosphatidylethanolamine, and triglycerides but high levels of phosphatidic acid and normal levels of phosphatidylinositol synthesis, accompanied by a reduction in phosphatidate phosphatase 1 activity. Expression of wild-type hamster GPI restores GPI activity, glycerolipid biosynthesis, and PAP1 activity in GroD1) [Haller 2010]; independently isolated GPI-deficient mutants displayed similar phenotypes like G189E with respect to PAP1 activity and glycerolipid biosynthesis [Haller 2010]
Temperature optimum in Cricetulus griseus: 22 °C (assay at room temperature) [Haller 2010]
Substrates and products in Pseudomonas aeruginosa: D-galactose -> D-tagatose [Patel 2016]; D-glucose 6-phosphate -> D-fructose 6-phosphate [Patel 2016]
Metals and ions in Pseudomonas aeruginosa: Mn2+ (optimally catalyzes the D-galactose isomerization in the presence of 1.0 mM MnCl2) [Patel 2016]
Inhibitors (-) in Pseudomonas aeruginosa: Cu2+ (1 mM, about 40% inhibition) [Patel 2016]; Hg2+ (1 mM, about 50% inhibition) [Patel 2016]
KM in Pseudomonas aeruginosa: 1.029 mM for D-galactose (pH 8.0, 40°C) [Patel 2016]
Subunits in Pseudomonas aeruginosa: x * 62000, SDS-PAGE [Patel 2016]
pH optimum in Pseudomonas aeruginosa: 7 [Patel 2016]
Temperature optimum in Pseudomonas aeruginosa: 40 °C (isomerization of D-glucose 6-phosphate) [Patel 2016]; 60 °C (isomerization of D-galactose) [Patel 2016]
Thermal stability in Pseudomonas aeruginosa: 45 °C (presence of Mn2+, 45 min, 55% loss of activity) [Patel 2016]
Natural substrates and products in Trypanosoma brucei: glycolytic enzyme [Misset 1986, Marchand 1989]
Substrates and products in Trypanosoma brucei: Fructose 6-phosphate -> Glucose 6-phosphate [Marchand 1989]
Inhibitors (-) in Trypanosoma brucei: 6-phosphogluconate [Marchand 1989]; Agaricic acid [Marchand 1989]; suramin [Marchand 1989]
KM in Trypanosoma brucei: 0.122 mM for fructose 6-phosphate [Marchand 1989]
Localisation in Trypanosoma brucei: glycosome [Misset 1984, Misset 1986, Marchand 1989]
Molecular weight in Trypanosoma brucei: 105000 Da (gel filtration) [Misset 1986]
pH optimum in Trypanosoma brucei: 7-9.5 [Marchand 1989]
Purification in Trypanosoma brucei: partial [Misset 1984]
Substrates and products in Leishmania mexicana mexicana: D-fructose 6-phosphate <=> D-glucose 6-phosphate [Nyame 1994]
KM in Leishmania mexicana mexicana: 0.1425 mM for D-fructose 6-phosphate [Nyame 1994]
Localisation in Leishmania mexicana mexicana: cytosol (90% of the activity) [Nyame 1994]; glycosome (10% of the activity) [Nyame 1994]
Source tissue in Leishmania mexicana mexicana: promastigote [Nyame 1994]
Subunits in Leishmania mexicana mexicana: x * 67113, calculation from nucleotide sequence [Nyame 1994]
Molecular weight in Leishmania mexicana mexicana: 67113 Da (x * 67113, calculation from nucleotide sequence) [Nyame 1994]; 110000 Da (gel filtration) [Nyame 1994]
pH optimum in Leishmania mexicana mexicana: 8-9 [Nyame 1994]
Localisation in Helianthus annuus: chloroplast (enzyme form PGI I) [Weeden 1982]; cytosol [Weeden 1982]
Molecular weight in Helianthus annuus: 125000 Da (cytosolic isoenzyme, gel filtration) [Weeden 1982]; 140000 Da (plastidic isoenzyme, gel filtration) [Weeden 1982]
Purification in Helianthus annuus: partial [Weeden 1982]
Inhibitors (-) in Echinococcus multilocularis: screening for thiazolide inhibitors, diverse compounds, mode of action of thiazolides and structure-activity relationship, overview [Stadelmann 2010]
Source tissue in Echinococcus multilocularis: metacestode (PGI activity in vesicle fluid) [Stadelmann 2010]
Application in Echinococcus multilocularis: drug development (the enzyme is a target for development of specific inhibitors against Echinococcus multilocularismetacestodes and disease alveolar echinococcosis, overview) [Stadelmann 2010]
Variants in Eimeria tenella: identification of 33 single nucleotide polymorphisms and 14 insertion/deletion sites in the strain and EtG6-PI coding sequence [Loo 2010]
Subunits in Eimeria tenella: structure homology modelling, overview [Loo 2010]
Cloning in Eimeria tenella: DNA and amino acid sequence determination and analysis, sequence comparisons, phylogeneitic analysis, and genotyping for polymorphisms [Loo 2010]
Application in Eimeria tenella: drug development (the enzyme is a valid drug target against protozoa in coccidiosis) [Loo 2010]
Natural substrates and products in Chlorocebus sabaeus: D-glucose 6-phosphate -> D-fructose 6-phosphate [Fu 2011]
Function in Chlorocebus sabaeus: physiological function (autocrine motility factor/phosphoglucose isomerase (AMF/PGI) regulates endoplasmic reticulm (ER) stress and cell death through control of ER calcium release. AMF/PGI also protects against thapsigargin- and tunicamycin-induced ER stress and apoptosis and suppresses cytosolic Ca2+ homeostasis) [Fu 2011]
Source tissue in Chlorocebus sabaeus: COS-7 cell [Fu 2011]
Substrates and products in Methanococcus maripaludis: D-fructose 6-phosphate -> D-glucose 6-phosphate [Yu 1994]
Specific activity in Methanococcus maripaludis: 0.009 µmol/min/mg (pH 7.5, 37°C, activity in undialyzed cell extracts) [Yu 1994]
Function in Methanococcus maripaludis: physiological function (the enzyme is involved in glycogen catabolism) [Yu 1994]
pH optimum in Methanococcus maripaludis: 7.5 (assay at) [Yu 1994]
Temperature optimum in Methanococcus maripaludis: 37 °C (assay at) [Yu 1994]
Source tissue in Sus scrofa: muscle [Noltmann 1972, Gee 1980]
Subunits in Sus scrofa: dimer [Noltmann 1972]; dimer (2 * 63000-67000, SDS-PAGE, analytical ultracentrifugation in 6 M guanidine/HCl) [Gee 1980]
Molecular weight in Sus scrofa: 132000 Da (high speed equilibrium sedimentation) [Gee 1980]
Localisation in Brassica oleracea: chloroplast (enzyme form PGI I) [Weeden 1982]; cytosol [Weeden 1982]
Molecular weight in Brassica oleracea: 125000 Da (cytosolic isoenzyme, gel filtration) [Weeden 1982]; 140000 Da (plastidic isoenzyme, gel filtration) [Weeden 1982]
Subunits in Drosophila melanogaster: x * 55000 [Lee 1982]
Molecular weight in Drosophila melanogaster: 55000 Da (x * 55000) [Lee 1982]; 127000 Da [Lee 1982]
Purification in Drosophila melanogaster: affinity chromatography [Lee 1982]
Inhibitors (-) in [Bacillus] caldotenax: 6-phosphogluconate [Takama 1980]
Subunits in [Bacillus] caldotenax: tetramer (4 * 50600, SDS-PAGE) [Takama 1980]
Molecular weight in [Bacillus] caldotenax: 50600 Da (4 * 50600, SDS-PAGE) [Takama 1980]; 202000-204000 Da (gel filtration, electrophoresis of the enzyme cross-linked with dimethyl adipimidate) [Takama 1980]
Cloning in Cerastoderma glaucum: DNA and amino acid sequence determination, PGI genotyping for polymorphisms, influence of environmental conditions and geographic genetic structuring, modeling, overview [Gonzalez-Wanguemert 2009]
Application in Cerastoderma glaucum: analysis (phosphoglucose isomerase variability of Cerastoderma glaucum as a model for testing the influence of environmental conditions and dispersal patterns through quantitative ecology approaches, overview. The PGI locus is an appropriate marker for revealing the spatial distribution of genetic variation and for establishing the relationships between allelic composition and the environmental influencing variables) [Gonzalez-Wanguemert 2009]
Cloning in Chrysomela aeneicollis / Colias eurytheme / Melitaea cinxia: genotyping and polymorphisms, overview [Wheat 2010]
Application in Chrysomela aeneicollis / Colias eurytheme / Melitaea cinxia: analysis (Pgi is an adaptive marker, rather than providing insights into individual genetic health, Pgi appears to have a role in conservation genetics by providing insights into gene by environment interactions, local adaptation and evolutionary significant units, and potentially even morphologically cryptic dispersal phenotypes, method development, overview) [Wheat 2010]
Substrates and products in Mycobacterium tuberculosis H37Rv: D-fructose 6-phosphate -> D-glucose 6-phosphate [Mathur 2007b]; D-glucose 6-phosphate -> D-fructose 6-phosphate [Anand 2010]
Source tissue in Aspergillus nidulans: hypha (enzyme localizes to actively growing hyphal tips) [Upadhyay 2006]
Variants in Aspergillus nidulans: mutant with point mutation in enzyme gene shows abnormal development after germination by extending a primary germ tube that quickly reverts to siotropic growth and results in an enlarged, swollen apex with pronounced wall thickenings. Mutant is unable to conidiate due to a block in conidiophore development at vesicle formation [Upadhyay 2006]
Substrates and products in Apis mellifera: Glucose 6-phosphate -> Fructose 6-phosphate [Noltmann 1972]
KM in Apis mellifera: 2 mM for glucose 6-phosphate [Noltmann 1972]
Substrates and products in Entamoeba sp.: Fructose 6-phosphate -> Glucose 6-phosphate [Noltmann 1972]
Inhibitors (-) in Entamoeba sp.: 6-phosphogluconate [Noltmann 1972]
Substrates and products in Klebsiella aerogenes: Glucose 6-phosphate -> Fructose 6-phosphate [Noltmann 1972]
KM in Klebsiella aerogenes: 0.36 mM for glucose 6-phosphate [Noltmann 1972]
Substrates and products in Schistosoma mansoni: Fructose 6-phosphate -> Glucose 6-phosphate [Noltmann 1972]
KM in Schistosoma mansoni: 0.1 mM for fructose 6-phosphate [Noltmann 1972]
Source tissue in Cyamopsis tetragonoloba: pod [Lee 1984]
Molecular weight in Cyamopsis tetragonoloba: 96000 Da (gel filtration) [Lee 1984]
Source tissue in Glycine max: pod [Lee 1984]
Molecular weight in Glycine max: 128000 Da (gel filtration) [Lee 1984]
Source tissue in Trigonella foenum-graecum: pod [Lee 1984]
Molecular weight in Trigonella foenum-graecum: 104000 Da (gel filtration) [Lee 1984]
Subunits in Trypanosoma cruzi: dimer (2 * 60000-67000, SDS-PAGE) [Widmer 1986]
Molecular weight in Trypanosoma cruzi: 116000 Da (gel filtration) [Widmer 1986]
Molecular weight in Clarkia xantiana: 125000 Da (gel filtration) [Weeden 1982]
Purification in Clarkia xantiana: partial [Weeden 1982]
Natural substrates and products in Dunaliella salina UTEX-LB-1644: D-glucose 6-phosphate <=> D-fructose 6-phosphate [Cui 2010a, Cui 2010c]
Substrates and products in Dunaliella salina UTEX-LB-1644: D-glucose 6-phosphate <=> D-fructose 6-phosphate [Cui 2010a]
Natural substrates and products in Trypanosoma brucei brucei Treu 927: D-glucose 6-phosphate <=> D-fructose 6-phosphate [Arsenieva 2009]
Substrates and products in Trypanosoma brucei brucei Treu 927: D-glucose 6-phosphate <=> D-fructose 6-phosphate (the glucose 6-phosphate molecule is bound in an extended conformation in the active site of PGI, substrate binding structure, overview) [Arsenieva 2009]
Natural substrates and products in Archaeoglobus fulgidus 7324: D-fructose 6-phosphate -> D-glucose 6-phosphate (the enzyme is involved in the modified Embden-Meyerhof pathway) [Labes 2001]
Substrates and products in Archaeoglobus fulgidus 7324: D-fructose 6-phosphate -> D-glucose 6-phosphate [Labes 2001]
Function in Cryptococcus neoformans: physiological function (a leaky mutant expressing PGI1 at a level of 1.9% of the wild type, is able to synthesize the pigment melanin in the presence of 2% glucose. Capsule biosynthesis is remarkably reduced in the mutant, integrity of the cell wall and plasma membrane are impaired. The mutant exhibits hypersensitivity to osmotic stress generated by 2 M NaCl or 1 M KCl and fails to utilize mannose and fructose) [Zhang 2015]
Source tissue in Canis lupus familiaris: liver [Noltmann 1972]
Natural substrates and products in Escherichia coli K10: the formation of phosphoglucose isomerase is under respiratory control, during anaerobiosis the enzyme is derepressed parallely with other glycolytic enzymes [Schreyer 1980]

Organism in unnamed organism: Gryllus pennsylvanicus [Katz 1997]; Gryllus veletis [Katz 1997]

Enzyme: EC 5.3.1.9: glucose-6-phosphate isomerase.
Protein in Pisum sativum: studied in [Noltmann 1972, Hizukuri 1975]
Protein in Rattus norvegicus: studied in [Noltmann 1972, Agadjanyan 2005, Arsenieva 2009]; enzyme additionally acts as an aldehyde isomerase converting malondialdehyde to methylglyoxal [Agadjanyan 2006]
Names used in Rattus norvegicus: Phosphoglucose isomerase [Arsenieva 2009]
Protein in Mus musculus: studied in [Röhm 1973, Lee 1982]; Gpi (P06745) [Solomons 2004]
Protein in Dictyostelium discoideum: studied in [Thomas 1981]
Protein in Dunaliella salina: GPI (B6E5W6) (UTEX-LB-1644) [Cui 2010a, Cui 2010b, Cui 2010c]
Names used in Dunaliella salina: GPI [Cui 2010a, Cui 2010b, Cui 2010c]
Protein in Arabidopsis thaliana: PGIC (P34795) (syncytia induced by nematode Heterodera schachtii) [Siddique 2009]; A0A090MHY5 [Bahaji 2015]
Names used in Arabidopsis thaliana: glucose-6-phosphate isomerase, cytosolic [Siddique 2009]; At4g24620 [Bahaji 2015]; Pgi1 [Bahaji 2015]
Protein in Cricetulus griseus: studied in [Haller 2010]
Protein in Pseudomonas aeruginosa: studied in [Patel 2016]
Protein in Trypanosoma brucei: studied in [Misset 1984, Misset 1986, Marchand 1989]
Protein in Leishmania mexicana mexicana: studied in [Nyame 1994]
Protein in Helianthus annuus: plastid and cytosolic isoenzyme [Weeden 1982]
Protein in Echinococcus multilocularis: studied in [Stadelmann 2010]
Names used in Echinococcus multilocularis: PGI [Stadelmann 2010]; Phosphoglucose isomerase [Stadelmann 2010]
Protein in Eimeria tenella: G6-PI (C8TDU8) (H, Wey, and Wis strains) [Loo 2010]
Names used in Eimeria tenella: G6-PI [Loo 2010]
Protein in Chlorocebus sabaeus: studied in [Fu 2011]
Names used in Chlorocebus sabaeus: AMF/PGI [Fu 2011]; autocrine motility factor/phosphoglucose isomerase [Fu 2011]
Protein in Methanococcus maripaludis: studied in [Yu 1994]
Protein in Sus scrofa: studied in [Noltmann 1972, Gee 1980]
Protein in Brassica oleracea: plastid and cytosolic isoenzyme [Weeden 1982]
Protein in Drosophila melanogaster: studied in [Lee 1982]
Protein in [Bacillus] caldotenax: studied in [Takama 1980]
Protein in Cerastoderma glaucum: collected from the Mar Menor coastal lagoon [Gonzalez-Wanguemert 2009]
Names used in Cerastoderma glaucum: PGI [Gonzalez-Wanguemert 2009]; Phosphoglucose isomerase [Gonzalez-Wanguemert 2009]
Protein in Chrysomela aeneicollis / Colias eurytheme / Melitaea cinxia: studied in [Wheat 2010]
Names used in Chrysomela aeneicollis / Colias eurytheme / Melitaea cinxia: PGI [Wheat 2010]; Phosphoglucose isomerase [Wheat 2010]
Protein in Mycobacterium tuberculosis H37Rv: studied in [Mathur 2007a, Mathur 2007b]; pgi (P9WN69) [Anand 2010]
Protein in Aspergillus nidulans: studied in [Upadhyay 2006]
Names used in Aspergillus nidulans: SwoM [Upadhyay 2006]
Protein in Apis mellifera: Spanish, Indian and American honeybee [Noltmann 1972]
Protein in Entamoeba sp.: studied in [Noltmann 1972]
Protein in Klebsiella aerogenes: studied in [Noltmann 1972]
Protein in Schistosoma mansoni: studied in [Noltmann 1972]
Protein in Cyamopsis tetragonoloba: guar [Lee 1984]
Protein in Glycine max: studied in [Lee 1984]
Protein in Trigonella foenum-graecum: studied in [Lee 1984]
Protein in Trypanosoma cruzi: studied in [Widmer 1986]
Protein in Clarkia xantiana: studied in [Weeden 1982]
Protein in Dunaliella salina UTEX-LB-1644: GPI (B6E5W6) (UTEX-LB-1644) [Cui 2010a, Cui 2010b, Cui 2010c]
Protein in Trypanosoma brucei brucei Treu 927: PGI (P13377) (GUTat 10.1) [Arsenieva 2009]
Protein in Archaeoglobus fulgidus 7324: studied in [Labes 2001]
Protein in Cryptococcus neoformans: studied in [Zhang 2015]
Names used in Cryptococcus neoformans: Pgi1 [Zhang 2015]
Protein in Canis lupus familiaris: studied in [Noltmann 1972]
Protein in Escherichia coli K10: K10 [Schreyer 1980]

References:
[Misset 1984] Misset, O.; Opperdoes, F.R. Simultaneous purification of hexokinase, class-I fructose-bisphosphate aldolase, triosephosphate isomerase and phosphoglycerate kinase from Trypanosoma brucei (1984), Eur. J. Biochem., 144, 475-483.
[Noltmann 1972] Noltmann, E.A. Aldose-ketose isomerases (1972), The Enzymes, 3rd Ed. (Boyer, P. D. , ed. ), 6, 271-354.
[Lee 1984] Lee, B.T.; Matheson, N.K. Phosphomannoisomerase and phosphoglucoisomerase in seeds of Cassia coluteoides and some other legumes that synthesize galactomannan (1984), Phytochemistry, 23, 983-987.
[Widmer 1986] Widmer, G.; Dvorak, J.A.; Miles, M.A. A biochemical comparison of glucosephosphate isomerase isozymes from Trypanosoma cruzi (1986), Biochim. Biophys. Acta, 873, 119-126.
[Röhm 1973] Röhm, K.H.; Schneider, F. Glucose-5-phosphate isomerase from Ehrlich ascites tumor cells: purification and some properties (1973), FEBS Lett., 33, 89-92.
[Hizukuri 1975] Hizukuri, S.; Takeda, Y.; Nikuni, Z. Glucose-6-phosphate isomerase from peas (1975), Methods Enzymol., 41B, 388-392.
[Schreyer 1980] Schreyer, R.; Böck, A. Phosphoglucose isomerase from Escherichia coli K10: purification, properties and formation under aerobic and anaerobic conditions (1980), Arch. Microbiol., 127, 289-298.
[Gee 1980] Gee, D.M.; Hathaway, G.M.; Palmieri, R.H.; Noltmann, E.A. Molecular characterization of pig muscle phosphoglucose isomerase (1980), J. Mol. Biol., 142, 29-42.
[Thomas 1981] Thomas, D.A. Partial purification and characterization of glucose-6-phosphate isomerase from Dictyostelium discoideum (1981), J. Gen. Microbiol., 124, 403-407.
[Weeden 1982] Weeden, N.F.; Gottlieb, L.D. Dissociation, reassociation, and purification of plastid and cytosolic phosphoglucose isomerase isozymes (1982), Plant Physiol., 69, 717-723.
[Lee 1982] Lee, C.Y. Phosphoglucose isomerase from mouse and Drosophila melanogaster (1982), Methods Enzymol., 89, 559-562.
[Misset 1986] Misset, O.; Bos, O.J.M.; Opperdoes, F.R. Glycolytic enzymes of Trypanosoma brucei. Simultaneous purification, intraglycosomal concentrations and physical properties (1986), Eur. J. Biochem., 157, 441-453.
[Takama 1980] Takama, M.; Nosho, J. Purification and some properties of 6-phosphoglucose isomerase from Bacillus caldotenax (1980), J. Biochem., 87, 1821-1827.
[Marchand 1989] Marchand, M.; Kooystra, U.; Wierenga, R.K.; Lambeir, A.M.; van Beeumen, J.; Opperdoes, F.R.; Michels, P.A.M. Glucosephosphate isomerase from Trypanosoma brucei. Cloning and characterization of the gene and analysis of the enzyme (1989), Eur. J. Biochem., 184, 455-464.
[Nyame 1994] Nyame, K.; Do-Thi, C.D.; Opperdoes, F.R.; Michels, P.A.M. Subcellular distribution and characterization of glucosephosphate isomerase in Leishmania mexicana mexicana (1994), Mol. Biochem. Parasitol., 67, 269-279.
[Katz 1997] Katz, L.A. Characterization of the phosphoglucose isomerase gene from crickets: an analysis of phylogeny, amino acid conservation and nucleotide composition (1997), Insect Mol. Biol., 6, 305-318.
[Agadjanyan 2005] Agadjanyan, Z.S.; Dmitriev, L.F.; Dugin, S.F. A new role of phosphoglucose isomerase. Involvement of the glycolytic enzyme in aldehyde metabolism (2005), Biochemistry (Moscow), 70, 1251-1255.
[Solomons 2004] Solomons, J.T.G.; Zimmerly, E.M.; Burns, S.; Krishnamurthy, N.; Swan, M.K.; Krings, S.; Muirhead, H.; Chirgwin, J.; Davies, C. The crystal structure of mouse phosphoglucose isomerase at 1.6 A resolution and its complex with glucose 6-phosphate reveals the catalytic mechanism of sugar ring opening (2004), J. Mol. Biol., 342, 847-860.
[Mathur 2007a] Mathur, D.; Anand, K.; Mathur, D.; Jagadish, N.; Suri, A.; Garg, L.C. Crystallization and preliminary X-ray characterization of phosphoglucose isomerase from Mycobacterium tuberculosis H37Rv (2007), Acta Crystallogr. Sect. F, 63, 353-355.
[Upadhyay 2006] Upadhyay, S.; Shaw, B.D. A phosphoglucose isomerase mutant in Aspergillus nidulans is defective in hyphal polarity and conidiation (2006), Fungal Genet. Biol., 43, 739-751.
[Agadjanyan 2006] Agadjanyan, Z.S.; Dugin, S.F.; Dmitriev, L.F. Cumene peroxide and Fe(2+)-ascorbate-induced lipid peroxidation and effect of phosphoglucose isomerase (2006), Mol. Cell. Biochem., 289, 49-53.
[Mathur 2007b] Mathur, D.; Garg, L.C. Functional phosphoglucose isomerase from Mycobacterium tuberculosis H37Rv: rapid purification with high yield and purity (2007), Protein Expr. Purif., 52, 373-378.
[Siddique 2009] Siddique, S.; Endres, S.; Atkins, J.M.; Szakasits, D.; Wieczorek, K.; Hofmann, J.; Blaukopf, C.; Urwin, P.E.; Tenhaken, R.; Grundler, F.M.; Kreil, D.P.; Bohlmann, H. Myo-inositol oxygenase genes are involved in the development of syncytia induced by Heterodera schachtii in Arabidopsis roots (2009), New Phytol., 184, 457-472.
[Gonzalez-Wanguemert 2009] Gonzalez-Wanguemert, M.; Canovas, F.; Marcos, C.; Perez-Ruzafa, A. Phosphoglucose isomerase variability of Cerastoderma glaucum as a model for testing the influence of environmental conditions and dispersal patterns through quantitative ecology approaches (2009), Biochem. Syst. Ecol., 37, 325-333.
[Wheat 2010] Wheat, C. Phosphoglucose isomerase (Pgi) performance and fitness effects among Arthropods and its potential role as an adaptive marker in conservation genetics (2010), Conserv. Genet., 11, 387-397.
[Stadelmann 2010] Stadelmann, B.; Scholl, S.; Mueller, J.; Hemphill, A. Application of an in vitro drug screening assay based on the release of phosphoglucose isomerase to determine the structure-activity relationship of thiazolides against Echinococcus multilocularis metacestodes (2010), J. Antimicrob. Chemother., 65, 512-519.
[Cui 2010a] Cui, L.; Chai, Y.; Li, J.; Liu, H.; Zhang, L.; Xue, L. Identification of a glucose-6-phosphate isomerase involved in adaptation to salt stress of Dunaliella salina (2010), J. Appl. Phycol., 22, 563-568.
[Haller 2010] Haller, J.F.; Smith, C.; Liu, D.; Zheng, H.; Tornheim, K.; Han, G.S.; Carman, G.M.; Zoeller, R.A. Isolation of novel animal cell lines defective in glycerolipid biosynthesis reveals mutations in glucose-6-phosphate isomerase (2010), J. Biol. Chem., 285, 866-877.
[Cui 2010b] Cui, L.; Xue, L.; Li, J.; Zhang, L.; Yan, H. Characterization of the glucose-6-phosphate isomerase (GPI) gene from the halotolerant alga Dunaliella salina (2010), Mol. Biol. Rep., 37, 911-916.
[Loo 2010] Loo, S.S.; Blake, D.P.; Mohd-Adnan, A.; Mohamed, R.; Wan, K.L. Eimeria tenella glucose-6-phosphate isomerase: molecular characterization and assessment as a target for anti-coccidial control (2010), Parasitology, 137, 11169-1177.
[Arsenieva 2009] Arsenieva, D.; Appavu, B.; Mazock, G.; Jeffery, C. Crystal structure of phosphoglucose isomerase from Trypanosoma brucei complexed with glucose-6-phosphate at 1.6 A resolution (2009), Proteins, 74, 72-80.
[Cui 2010c] Cui, L.; Chai, Y.; Li, J.; Liu, H.; Zhang, L.; Xue, L. Identification of a glucose-6-phosphate isomerase involved in adaptation to salt stress of Dunaliella salina (2010), J. Appl. Phycol., 25, 563-568.
[Anand 2010] Anand, K.; Mathur, D.; Anant, A.; Garg, L.C. Structural studies of phosphoglucose isomerase from Mycobacterium tuberculosis H37Rv (2010), Acta Crystallogr. Sect. F, 66, 490-497.
[Labes 2001] Labes, A.; Schoenheit, P. Sugar utilization in the hyperthermophilic, sulfate-reducing archaeon Archaeoglobus fulgidus strain 7324: starch degradation to acetate and CO2 via a modified Embden-Meyerhof pathway and acetyl-CoA synthetase (ADP-forming) (2001), Arch. Microbiol., 176, 329-338.
[Fu 2011] Fu, M.; Li, L.; Albrecht, T.; Johnson, J.D.; Kojic, L.D.; Nabi, I.R. Autocrine motility factor/phosphoglucose isomerase regulates ER stress and cell death through control of ER calcium release (2011), Cell Death Differ., 18, 1057-1070.
[Yu 1994] Yu, J.P.; Ladapo, J.; Whitman, W.B. Pathway of glycogen metabolism in Methanococcus maripaludis (1994), J. Bacteriol., 176, 325-332.
[Patel 2016] Patel, M.J.; Patel, A.T.; Akhani, R.; Dedania, S.; Patel, D.H. Bioproduction of D-tagatose from D-galactose using phosphoglucose isomerase from Pseudomonas aeruginosa PAO1 (2016), Appl. Biochem. Biotechnol., 179, 715-727 .
[Zhang 2015] Zhang, P.; Wei, D.; Li, Z.; Sun, Z.; Pan, J.; Zhu, X. Cryptococcal phosphoglucose isomerase is required for virulence factor production, cell wall integrity and stress resistance (2015), FEMS Yeast Res., 15, fov072 .
[Bahaji 2015] Bahaji, A.; Sanchez-Lopez, A.M.; De Diego, N.; Munoz, F.J.; Baroja-Fernandez, E.; Li, J.; Ricarte-Bermejo, A.; Baslam, M.; Aranjuelo, I.; Almagro, G.; Humplik, J.F.; Novak, O.; Spichal, L.; Dolezal, K.; Pozueta-Romero, J. Plastidic phosphoglucose isomerase is an important determinant of starch accumulation in mesophyll cells, growth, photosynthetic capacity, and biosynthesis of plastidic cytokinins in Arabidopsis (2015), PLoS ONE, 10, e0119641 .